Reaction: S-Adenosyl-L-methionine + Precorrin 2 <-> S-Adenosyl-L-homocysteine + Precorrin 3A (SABIO-RK)